YRB2 (SGD:S000001325)
GO-CAM causal activity model. Organism: Saccharomyces cerevisiae S288C.

Annotated activities:
- YRB2 acts in protein export from nucleus [mutant phenotype: PMID 9636166]
- YRB2 acts in ribosomal small subunit export from nucleus [mutant phenotype: PMID 12082158]
- YRB2 has no recorded molecular function [no data found: GO_REF:0000015]
Other statements:
- YRB2 (located in cytosol) [direct assay: PMID 22932476]
- YRB2 (located in nucleus) [direct assay: PMID 10684247]